DEAF1: innate immunity interactions
Curated in InnateDB. Organism: Homo sapiens.

CDKN2A physically associates with DEAF1 (physical association). coimmunoprecipitation, epithelial cell, embryonic kidney cell line, PMID 21988832